Vomilenine (cpd01216) in ModelSEED biochemistry

formula C21H22N2O3, charge 0, mass 350.0; SMILES C/C=C1/[C@@H](O)N2[C@H]3C[C@@H]1C1[C@@H](OC(C)=O)[C@@]4(C[C@@H]12)C3=Nc1ccccc14; InChIKey BERYBAUEDCRDKM-FDHUPVAHSA-N

Synonyms: 21alpha-hydroxy-22-norajmala-1,19-dien-17alpha-yl acetate

KEGG C01761; MetaCyc VOMILENINE; ChEBI 16408

Formed in:
- H2O + Raucaffricine <=> D-Glucose + Vomilenine (rxn02631, EC 3.2.1.125)
- NADPH + O2 + H+ + Vinorine => H2O + NADP + Vomilenine (rxn04107, EC 1.14.13.75)
- NADP + 1,2-Dihydrovomilenine <=> NADPH + H+ + Vomilenine (rxn04108, EC 1.5.1.32)
- H2O + Raucaffricine <=> beta-D-Glucose + Vomilenine (rxn15419, EC 3.2.1.125)
- H2O + Raucaffricine <=> Vomilenine + alpha-D-Glucose (rxn15420, EC 3.2.1.125)
- O2 + Vinorine + Reduced flavin <=> H2O + H+ + Vomilenine + Flavin (rxn41250, EC 1.14.14.104)
- O2 + Vinorine + reduced [NADPH--hemoprotein reductase] <=> H2O + H+ + Vomilenine + oxidized [NADPH--hemoprotein reductase] (rxn49126)
- 21-epi-vomilenine <=> Vomilenine (rxn59223)
- NADP + (20alphaS)-19,20--dihydrovomilenine <=> NADPH + H+ + Vomilenine (rxn60157)
Consumed in:
- UDP-glucose + Vomilenine <=> UDP + H+ + Raucaffricine (rxn04112, EC 2.4.1.219)
- Vomilenine + UDP-GLUCOSE <=> UDP + H+ + Raucaffricine (rxn17568, EC 2.4.1.219)
- O2 + Vomilenine + 2 Reduced flavin <=> 2 H2O + 2 H+ + 2 Flavin + Perakine (rxn57433)